Mechanisms of alternative splicing by splice site selection

Organism: Plasmodium falciparum 3D7
Source: Malaria Parasite Metabolic Pathways (MPMP)

Roles in the map and the genes that fill them:
- ETR3: PF3D7_1359400 (Cugbp Elav-like family member 1)
- FOX1/FOX2: PF3D7_1107100 (nucleic acid binding protein, putative)
- PTB: PF3D7_0606500 (polypyrimidine tract binding protein, putative)
- SF1: PF3D7_1321700 (splicing factor 1)
- SR: PF3D7_0503300 (serine/arginine-rich splicing factor 12); PF3D7_0517300 (serine/arginine-rich splicing factor 1); PF3D7_1022400 (serine/arginine-rich splicing factor 4)
- SR5p5: PF3D7_1022400 (serine/arginine-rich splicing factor 4)
- TRA2: PF3D7_1002400 (transformer-2 protein homolog beta, putative)
- U1: PF3D7_0218500 (small nuclear ribonucleoprotein Sm D2, putative); PF3D7_0812700 (U1 small nuclear ribonucleoprotein c, putative); PF3D7_0822300 (small nuclear ribonucleoprotein G, putative); PF3D7_0935000 (U2 small nuclear ribonucleoprotein B'', putative); PF3D7_1126900 (small nuclear ribonucleoprotein F, putative); PF3D7_1243100 (zinc finger protein, putative); PF3D7_1306900 (U1 small nuclear ribonucleoprotein A, putative); PF3D7_1367100 (U1 small nuclear ribonucleoprotein 70 kda homolog, putative); PF3D7_1402400 (zinc finger protein, putative)
- U2: PF3D7_0319500 (RNA-binding protein, putative); PF3D7_0728900 (RNA-binding protein, putative); PF3D7_0935000 (U2 small nuclear ribonucleoprotein B'', putative); PF3D7_1369700 (U2 small nuclear ribonucleoprotein A', putative)
- U2AF: PF3D7_1119300 (splicing factor U2AF small subunit, putative); PF3D7_1468800 (splicing factor U2AF large subunit, putative)

Category: Genetic Information Processing > Transcription- Biogenesis of RNA
